# TIMP3
Organism: Homo sapiens
Protein name: Metalloproteinase inhibitor 3

Receptors in cell-cell communication lists:
KDR (Vascular endothelial growth factor receptor 2): listed by Baccin 2019 (via LIANA), CellTalkDB, Cellinker (via LIANA), ConnectomeDB2025, EMBRACE (via LIANA), ICELLNET v2, LIANA consensus, LRdb, NicheNet v2, OmniPath ligrecextra, Ramilowski 2015, connectomeDB2020, iTALK; Growth factor: VEGF family; secreted ligand; literature supported; PMID 12652295
AGTR2 (Type-2 angiotensin II receptor): listed by Baccin 2019 (via LIANA), CellTalkDB, Cellinker (via LIANA), ConnectomeDB2025, ICELLNET v2, LIANA consensus, LRdb, NicheNet v2, OmniPath ligrecextra, Ramilowski 2015, connectomeDB2020, iTALK; secreted ligand; literature supported; PMID 18344519
ADAM17 (Disintegrin and metalloproteinase domain-containing protein 17): listed by Cellinker (via LIANA), LRdb, NicheNet v2; PMID 20980382
CD44 (CD44 antigen): listed by CellTalkDB, LIANA consensus, NicheNet v2; PMID 14871815
DDR1 (Epithelial discoidin domain-containing receptor 1): listed by Cellinker (via LIANA), LIANA consensus, NicheNet v2
MET (Hepatocyte growth factor receptor): listed by CellTalkDB, LIANA consensus, NicheNet v2; PMID 11228164
MMP2 (72 kDa type IV collagenase): listed by ConnectomeDB2025, NicheNet v2; inferred from the human pair; PMID 10196161
ADAMTS4 (A disintegrin and metalloproteinase with thrombospondin motifs 4): listed by NicheNet v2
ITGA7 (Integrin alpha-7): listed by ConnectomeDB2025; PMID 23830872
LRP1 (Prolow-density lipoprotein receptor-related protein 1): listed by ConnectomeDB2025; PMID 32694578
MMP14 (Matrix metalloproteinase-14): listed by NicheNet v2
MMP9 (Matrix metalloproteinase-9): listed by NicheNet v2